Organism: not recorded
EC: 3.1.3.88

Reactions catalysed:
5''-Phosphoribostamycin + Water <=> Ribostamycin + Phosphate

Enzyme or complex:  5''-phosphoribostamycin phosphatase (5''-phosphoribostamycin phosphatase, btrP, UniProt A0A1D8G9U6)